St3gal4 (MGI:MGI:1316743)
GO-CAM causal activity model. Organism: Mus musculus.

Annotated activities:
- St3gal4 has beta-galactoside (CMP) alpha-2,3-sialyltransferase activity [direct assay: PMID 9184827]
- St3gal4 acts causally upstream of or within glycoprotein biosynthetic process [direct assay: PMID 9184827]